adenosylcobinamide-phosphate synthase
Rhea reaction RHEA:12572

Enzyme classification: EC 6.3.1.10, adenosylcobinamide-phosphate synthase
Equation: (R)-1-aminopropan-2-ol + adenosylcob(III)yrate + ATP = adenosylcob(III)inamide + ADP + phosphate + H(+)
Participants:
- (R)-1-aminopropan-2-ol [(2R)-2-hydroxypropylammonium]: CHEBI:42677; formula C3H10NO, charge 1; SMILES C[C@@H](O)C[NH3+]
- adenosylcob(III)yrate [adenosylcobyrate]: CHEBI:58504; formula C55H76CoN15O11, charge 0; SMILES CC1=C2N3[C@H]([C@H](CC(N)=O)[C@@]2(C)CCC(=O)[O-])[C@]2(C)[N+]4=C(C(C)=C5[N+]6=C(C=C7[N+](=C1[C@@H](CCC(N)=O)C7(C)C)[Co-2]364C[C@H]1O[C@@H](n3cnc4c(N)ncnc43)[C@H](O)[C@@H]1O)[C@@H](CCC(N)=O)[C@]5(C)CC(N)=O)[C@@H](CCC(N)=O)[C@]2(C)CC(N)=O
- ATP [ATP(4−)]: CHEBI:30616; formula C10H12N5O13P3, charge -4; SMILES Nc1ncnc2c1ncn2[C@@H]1O[C@H](COP(=O)([O-])OP(=O)([O-])OP(=O)([O-])[O-])[C@@H](O)[C@H]1O
- adenosylcob(III)inamide [adenosylcobinamide]: CHEBI:2480; formula C58H84CoN16O11, charge 1; SMILES CC1=C2N3[C@H]([C@H](CC(N)=O)[C@@]2(C)CCC(=O)NC[C@@H](C)O)[C@]2(C)[N+]4=C(C(C)=C5[N+]6=C(C=C7[N+](=C1[C@@H](CCC(N)=O)C7(C)C)[Co-2]364C[C@H]1O[C@@H](n3cnc4c(N)ncnc43)[C@H](O)[C@@H]1O)[C@@H](CCC(N)=O)[C@]5(C)CC(N)=O)[C@@H](CCC(N)=O)[C@]2(C)CC(N)=O
- ADP [ADP(3−)]: CHEBI:456216; formula C10H12N5O10P2, charge -3; SMILES Nc1ncnc2c1ncn2[C@@H]1O[C@H](COP(=O)([O-])OP(=O)([O-])[O-])[C@@H](O)[C@H]1O
- phosphate [hydrogenphosphate]: CHEBI:43474; formula HO4P, charge -2; SMILES O=P([O-])([O-])O
- H(+) [hydron]: CHEBI:15378; formula H, charge 1; SMILES [H+]
Reaction SMILES (left to right): C[C@@H](O)C[NH3+].C/C1=C2/N3[C@H]([C@H](CC(N)=O)[C@@]2(C)CCC(=O)[O-])[C@]2(C)/[N+]4=C(C(/C)=C5\[N+]6=C(/C=C7\[N+](=C1[C@@H](CCC(N)=O)C7(C)C)[Co-2]364C[C@H]1O[C@@H](N3/C=N\C4=C3N=CN=C4N)[C@H](O)[C@@H]1O)[C@@H](CCC(N)=O)[C@]5(C)CC(N)=O)\[C@@H](CCC(N)=O)[C@]2(C)CC(N)=O.NC1=NC=NC2=C1N=CN2[C@@H]1O[C@H](COP(=O)([O-])OP(=O)([O-])OP(=O)([O-])[O-])[C@@H](O)[C@H]1O>>[H][C@@]12[C@H](CC(N)=O)[C@@](C)(CCC(=O)NC[C@@H](C)O)/C3=C(\C)C4=[N+]5/C(=C\C6=[N+]7/C(=C(C)\C8=[N+](\[C@]1(C)[C@@](C)(CC(N)=O)[C@@H]8CCC(N)=O)[Co-2]57(C[C@H]1O[C@@H](N5/C=N\C7=C5N=CN=C7N)[C@H](O)[C@@H]1O)N32)[C@@](C)(CC(N)=O)[C@@H]6CCC(N)=O)C(C)(C)[C@@H]4CCC(N)=O.NC1=NC=NC2=C1N=CN2[C@@H]1O[C@H](COP(=O)([O-])OP(=O)([O-])[O-])[C@@H](O)[C@H]1O.O=P([O-])([O-])O.[H+]
Status: approved, chemically balanced.
Cross-references: MetaCyc 6.3.1.10-RXN; KEGG R07302

Literature: PMID:12195810, PMID:11939774
